Ondansetron hydrochloride hydrate (JAN/USP)
KEGG drug D00678
Also called: Ondansetron hydrochloride; Ondansetron hydrochloride dihydrate; Zofran (TN)

Properties:
- Formula: C18H19N3O. 2H2O. HCl
- Exact mass: 365.1506
- Mol weight: 365.85

Efficacy:
- Anti-emetic, Serotonin 5-HT3 receptor antagonist

Pathways of the targets:
- Serotonergic synapse (hsa04726)

Metabolism:
- Enzyme: CYP1A2, CYP2D6, CYP3A4

Class:
- Gastrointestinal agent
- DG01489  5-HT3-receptor antagonist
- DG01762  Antiemetic
- Metabolizing enzyme substrate
- DG01892  CYP1A2 substrate
- DG01644  CYP2D6 substrate
- DG01633  CYP3A/CYP3A4 substrate
- DG02913  CYP3A4 substrate

Products:
- ONDANSETRON (A-S Medication Solutions), ONDANSETRON (A-S Medication Solutions), ONDANSETRON (A-S Medication Solutions), ONDANSETRON (ATLANTIC BIOLOGICALS CORP.), ONDANSETRON (Accord Healthcare), ONDANSETRON (Advanced Rx Pharmacy of Tennessee), ONDANSETRON (Advanced Rx Pharmacy of Tennessee), ONDANSETRON (Advanced Rx of Tennessee), ONDANSETRON (American Health Packaging), ONDANSETRON (Amneal Pharmaceuticals LLC), ONDANSETRON (Apotex Corp.), ONDANSETRON (Ascend Laboratories), ONDANSETRON (Atlantic Biologics Corp.), ONDANSETRON (Aurobindo Pharma Limited), ONDANSETRON (AvKARE), ONDANSETRON (AvPAK), ONDANSETRON (Bryant Ranch Prepack), ONDANSETRON (Bryant Ranch Prepack), ONDANSETRON (Bryant Ranch Prepack), ONDANSETRON (Bryant Ranch Prepack), ONDANSETRON (Cardinal Health 107), ONDANSETRON (Cardinal Health 107), ONDANSETRON (Cardinal Health 107), ONDANSETRON (Cardinal Health 107), ONDANSETRON (Cardinal Health 107), ONDANSETRON (Cardinal Health 107), ONDANSETRON (Chartwell RX), ONDANSETRON (Civica), ONDANSETRON (Direct_Rx), ONDANSETRON (Dr. Reddy's Laboratories Limited), ONDANSETRON (Eugia US LLC), ONDANSETRON (Fosun Pharma USA), ONDANSETRON (Fresenius Kabi USA), ONDANSETRON (Fresenius Kabi USA), ONDANSETRON (Fresenius Kabi USA), ONDANSETRON (Gland Pharma Limited), ONDANSETRON (Gland Pharma Limited), ONDANSETRON (Glenmark Pharmaceuticals), ONDANSETRON (Golden State Medical Supply), ONDANSETRON (HF Acquisition Co LLC), ONDANSETRON (HF Acquisition Co LLC), ONDANSETRON (HF Acquisition Co LLC), ONDANSETRON (HF Acquisition Co LLC), ONDANSETRON (HF Acquisition Co LLC), ONDANSETRON (HF Acquisition Co LLC), ONDANSETRON (Henry Schein), ONDANSETRON (Heritage Pharmaceuticals Inc. d/b/a Avet Pharmaceuticals), ONDANSETRON (Heritage Pharmaceuticals Inc. d/b/a Avet Pharmaceuticals), ONDANSETRON (Hikma Pharmaceuticals USA), ONDANSETRON (Hikma Pharmaceuticals USA), ONDANSETRON (Hospira), ONDANSETRON (Hospira), ONDANSETRON (Hospira), ONDANSETRON (JVET PHARMACEUTICALS LLC), ONDANSETRON (Major Pharmaceuticals), ONDANSETRON (Medical Purchasing Solutions), ONDANSETRON (Medical Purchasing Solutions), ONDANSETRON (Medical Purchasing Solutions), ONDANSETRON (Medical Purchasing Solutions), ONDANSETRON (Natco Pharma Limited), ONDANSETRON (Natco Pharma USA LLC), ONDANSETRON (NorthStar Rx LLC), ONDANSETRON (NorthStar Rx LLC), ONDANSETRON (Northwind Health Company), ONDANSETRON (NuCare Pharmaceuticals), ONDANSETRON (NuCare Pharmaceuticals), ONDANSETRON (NuCare Pharmaceuticals), ONDANSETRON (NuCare Pharmaceuticals), ONDANSETRON (NuCare Pharmaceuticals), ONDANSETRON (NuCare Pharmaceuticals), ONDANSETRON (NuCare Pharmaceuticals), ONDANSETRON (NuCare Pharmaceuticals), ONDANSETRON (NuCare Pharmaceuticals), ONDANSETRON (NuCare Pharmaceuticals), ONDANSETRON (PAI Holdings), ONDANSETRON (PD-Rx Pharmaceuticals), ONDANSETRON (PD-Rx Pharmaceuticals), ONDANSETRON (PharmPak), ONDANSETRON (Preferred Pharmaceuticals), ONDANSETRON (ProPharma Distribution), ONDANSETRON (Proficient Rx LP), ONDANSETRON (Proficient Rx LP), ONDANSETRON (Proficient Rx LP), ONDANSETRON (Qilu Pharmaceutical), ONDANSETRON (REMEDYREPACK), ONDANSETRON (REMEDYREPACK), ONDANSETRON (REMEDYREPACK), ONDANSETRON (REMEDYREPACK), ONDANSETRON (Redpharm Drug), ONDANSETRON (Sagent Pharmaceuticals), ONDANSETRON (Sportpharm LLC), ONDANSETRON (Sportpharm LLC), ONDANSETRON (St. Mary's Medical Park Pharmacy), ONDANSETRON (St. Mary's Medical Park Pharmacy), ONDANSETRON (Sun Pharmaceutical Industries), ONDANSETRON (West-Ward Pharmaceuticals Corp), ONDANSETRON HCL (Advanced Rx of Tennessee), ONDANSETRON HCL (Advanced Rx of Tennessee), ONDANSETRON HCL (Advanced Rx of Tennessee), ONDANSETRON HYDROCHLORIDE (A-S Medication Solutions), ONDANSETRON HYDROCHLORIDE (A-S Medication Solutions), ONDANSETRON HYDROCHLORIDE (A-S Medication Solutions), ONDANSETRON HYDROCHLORIDE (American Health Packaging), ONDANSETRON HYDROCHLORIDE (Aphena Pharma Solutions - Tennessee), ONDANSETRON HYDROCHLORIDE (Asclemed USA), ONDANSETRON HYDROCHLORIDE (Aurobindo Pharma Limited), ONDANSETRON HYDROCHLORIDE (AvPAK), ONDANSETRON HYDROCHLORIDE (Baxter Healthcare Corporation), ONDANSETRON HYDROCHLORIDE (Bryant Ranch Prepack), ONDANSETRON HYDROCHLORIDE (Bryant Ranch Prepack), ONDANSETRON HYDROCHLORIDE (Bryant Ranch Prepack), ONDANSETRON HYDROCHLORIDE (Bryant Ranch Prepack), ONDANSETRON HYDROCHLORIDE (Bryant Ranch Prepack), ONDANSETRON HYDROCHLORIDE (Bryant Ranch Prepack), ONDANSETRON HYDROCHLORIDE (Cardinal Health 107), ONDANSETRON HYDROCHLORIDE (Chartwell Governmental & Specialty RX), ONDANSETRON HYDROCHLORIDE (Chartwell RX), ONDANSETRON HYDROCHLORIDE (Coupler LLC), ONDANSETRON HYDROCHLORIDE (Dr. Reddy's Laboratories Limited), ONDANSETRON HYDROCHLORIDE (Hikma Pharmaceuticals USA), ONDANSETRON HYDROCHLORIDE (Ipca Laboratories Limited), ONDANSETRON HYDROCHLORIDE (NCS HealthCare of KY), ONDANSETRON HYDROCHLORIDE (NUCARE PHARMACEUTICALS), ONDANSETRON HYDROCHLORIDE (Northwind Health Company), ONDANSETRON HYDROCHLORIDE (Northwind Health Company), ONDANSETRON HYDROCHLORIDE (Northwind Health Company), ONDANSETRON HYDROCHLORIDE (Northwind Health Company), ONDANSETRON HYDROCHLORIDE (NuCare Pharmaceuticals), ONDANSETRON HYDROCHLORIDE (NuCare Pharmaceuticals), ONDANSETRON HYDROCHLORIDE (NuCare Pharmaceuticals), ONDANSETRON HYDROCHLORIDE (NuCare Pharmaceuticals), ONDANSETRON HYDROCHLORIDE (NuCare Pharmceuticals), ONDANSETRON HYDROCHLORIDE (Onesource Specialty Pharma Limited), ONDANSETRON HYDROCHLORIDE (Onesource Specialty Pharma Limited), ONDANSETRON HYDROCHLORIDE (PD-Rx Pharmaceuticals), ONDANSETRON HYDROCHLORIDE (PD-Rx Pharmaceuticals), ONDANSETRON HYDROCHLORIDE (PHOENIX RX LLC), ONDANSETRON HYDROCHLORIDE (PHOENIX RX LLC), ONDANSETRON HYDROCHLORIDE (PHOENIX RX LLC), ONDANSETRON HYDROCHLORIDE (Pharmpak), ONDANSETRON HYDROCHLORIDE (Precision Dose), ONDANSETRON HYDROCHLORIDE (Preferred Pharmaceuticals), ONDANSETRON HYDROCHLORIDE (Preferred Pharmaceuticals), ONDANSETRON HYDROCHLORIDE (Preferred Pharmaceuticals), ONDANSETRON HYDROCHLORIDE (Proficient Rx LP), ONDANSETRON HYDROCHLORIDE (Proficient Rx LP), ONDANSETRON HYDROCHLORIDE (Proficient Rx LP), ONDANSETRON HYDROCHLORIDE (Proficient Rx LP), ONDANSETRON HYDROCHLORIDE (QPharma), ONDANSETRON HYDROCHLORIDE (QPharma), ONDANSETRON HYDROCHLORIDE (QPharma), ONDANSETRON HYDROCHLORIDE (Quality Care Products LLC), ONDANSETRON HYDROCHLORIDE (Quality Care Products LLC), ONDANSETRON HYDROCHLORIDE (Quality Care Products), ONDANSETRON HYDROCHLORIDE (REMEDYREPACK), ONDANSETRON HYDROCHLORIDE (REMEDYREPACK), ONDANSETRON HYDROCHLORIDE (REMEDYREPACK), ONDANSETRON HYDROCHLORIDE (Redpharm Drug), ONDANSETRON HYDROCHLORIDE (Rising Pharma Holdings), ONDANSETRON HYDROCHLORIDE (Sportpharm LLC), ONDANSETRON HYDROCHLORIDE (Sportpharm LLC), ONDANSETRON HYDROCHLORIDE (St. Mary's Medical Park Pharmacy), ONDANSETRON HYDROCHLORIDE (St. Mary's Medical Park Pharmacy), ONDANSETRON HYDROCHLORIDE (St. Mary's Medical Park Pharmacy), ONDANSETRON HYDROCHLORIDE (Sun Pharmaceutical Industries), ONDANSETRON HYDROCHLORIDE (Unit Dose Solutions), ONDANSETRON HYDROCHLORIDE (Unit Dose Solutions)

Classification:
- Anatomical Therapeutic Chemical (ATC) classification > A ALIMENTARY TRACT AND METABOLISM > A04 ANTIEMETICS AND ANTINAUSEANTS > A04A ANTIEMETICS AND ANTINAUSEANTS > A04AA Serotonin (5HT3) antagonists > A04AA01 Ondansetron
- USP drug classification > Antiemetics > Emetogenic Therapy Adjuncts > Ondansetron
- Therapeutic category of drugs in Japan > 2  Agents affecting individual organs > 23  Digestive organ agents > 239  Miscellaneous > 2391  Antiemetics
- Drug groups > Gastrointestinal agent > DG01489  5-HT3-receptor antagonist > DG00060  Ondansetron
- Drug groups > Gastrointestinal agent > DG01762  Antiemetic > DG00060  Ondansetron
- Drug groups > Metabolizing enzyme substrate > DG01892  CYP1A2 substrate > DG00060  Ondansetron
- Drug groups > Metabolizing enzyme substrate > DG01644  CYP2D6 substrate > DG00060  Ondansetron
- Drug groups > Metabolizing enzyme substrate > DG01633  CYP3A/CYP3A4 substrate > DG02913  CYP3A4 substrate > DG00060  Ondansetron
- Target-based classification of drugs > Ion channels > Ligand-gated ion channels > Serotonin > HTR3
- Drug metabolizing enzymes and transporters [br08309.html] > Drug metabolizing enzymes

Comment:
- Therapeutic category: 2391
- ATC code: A04AA01
- Chemical structure group: DG00060
- Product (DG00060): D00456<US> D00678<JP/US>

Cross-references:
- CAS: 103639-04-9
- PubChem: 7847744
- ChEBI: 7774
- LigandBox: D00678
- J-GLOBAL: J1.630.992C
